Possible Homo sapiens genes, matched automatically to the figure's text: KCNQ1, CFTR, APC, TRPC5, TRPM4, TRPV4

Caption: Proposed model of interactions between ion channels and Wnt signaling. (A) KCNQ1 (or hERG) and ClC-2 are associated to E-cadherin and β-catenin at adherent junctions (AJ). Activity of these two channels maintain membrane potential hyperpolarized, which could be a favorable condition for AJ stability, and sequestration of β-catenin at the plasma membrane. CFTR activity maintains intracellular pH, preventing from pHi alkalinisation which induces Dishevelled-dependant inhibition of Destruction Complex (DC). These four channels participate in maintaining Wnt signaling in OFF-state, in which β-catenin is either degraded or sequestrated and cannot translocate into the nucleus to induce Wnt target genes. (B) Ca2+ entry through TRPC5, TRPM4, TRPV4 and P2X7 channels, induces AKT activation. Thus, AKT phosphorylates GSK3-β which becomes inhibited and subsequently allows the cytosolic accumulation of β-catenin. ASIC1a, by maintaining an acidic pH, decreases β-catenin phosphorylation and ubiquitination, preventing its degradation and inducing a cytosolic accumulation.
Paper: Interplay Between Ion Channels and the Wnt/β-Catenin Signaling Pathway in Cancers. Raphael Rapetti-Mauss, et al. Front Pharmacol. 2020;11:525020. PMC7552962, F1
Pathway figure: Proposed model of interactions between ion channels and Wnt signaling
